MNXR195989: reaction in the MetaNetX namespace

Reaction: 2-hydroxy-1,4-benzoquinone (MNXM1364738) = 1,4-benzoquinone (MNXM740100) + H2O (WATER)
Not balanced or not checked.
Compounds:
- 2-hydroxy-1,4-benzoquinone (MNXM1364738; chebi:58474), C6H3O3, charge -1, SMILES O=C1C=CC(=O)C([O-])=C1
- 1,4-benzoquinone (MNXM740100; chebi:16509), C6H4O2, charge 0, SMILES O=C1C=CC(=O)C=C1
- H2O (WATER; mnx:WATER), H2O, charge 0, SMILES [H]O[H]
EC numbers: 1.1.-.-

The same reaction in each source database:
- KEGG R06854: 2-Hydroxy-1,4-benzoquinone <=> p-Benzoquinone + H2O
